Curated chemical-gene interactions, Comparative Toxicogenomics Database
Organism: Rattus norvegicus

Interactions in context:
- the compound inhibits the reaction [Fructose results in decreased expression of ADIPOQ mRNA] (PMID 17098227)
- the compound inhibits the reaction [Fructose results in decreased expression of ADIPOQ protein] (PMID 17098227)

Compound: sapropterin (MeSH C003402)
